Reaction: 2 Phosphatidylglycerol (ditetradec-7-enoyl, n-C14:1) = Cardiolipin (tetratetradec-7-enoyl, n-C14:1) + glycerol
Mass and charge balanced.

The same reaction in each source database:
- BiGG: Cardiolipin (tetratetradec-7-enoyl, n-C14:1) + Glycerol = 2 Phosphatidylglycerol (ditetradec-7-enoyl, n-C14:1)

Names: Cardiolipin synthase (periplasmic, n-C14:1)

Source identifiers: BiGG CLPNS141pp
MetaNetX MNXR96783
